Organism: Anaplasma phagocytophilum (strain HZ)

Member: Phosphomethylpyrimidine synthase, gene thiC (APH_0600), UniProt Q2GKB1, EC 4.1.99.17
  5-amino-1-(5-phospho-beta-D-ribosyl)imidazole + S-adenosyl-L-methionine = 4-amino-2-methyl-5-(phosphooxymethyl)pyrimidine + CO + 5'-deoxyadenosine + formate + L-methionine + 3 H(+) [RHEA:24840]
  Cofactors: [4Fe-4S] cluster
  Function: Catalyzes the synthesis of the hydroxymethylpyrimidine phosphate (HMP-P) moiety of thiamine from aminoimidazole ribotide (AIR) in a radical S-adenosyl-L-methionine (SAM)-dependent reaction.
  Evidence for the pathway: by sequence model

Pathway: thiamine diphosphate biosynthesis (cofactor biosynthesis) in Anaplasma phagocytophilum (strain HZ).
